Organism: Homo sapiens
Source: CollecTRI2
Regulator class: DNA-binding transcription factor
Content: signed links from curated resources and from text mining of abstracts (ExTRI2); counts in brackets are statements of an increase or a decrease

Activated targets (4):
- F2R (coagulation factor II thrombin receptor): ExTRI2; PMID 12637585
- MAPK8 (mitogen-activated protein kinase 8): ExTRI2 (2 up, 0 down); PMID 36193940
- KAT2A (lysine acetyltransferase 2A): ExTRI2; PMID 12724405, 26468280
- KLF14 (KLF transcription factor 14): ExTRI2; PMID 32799891

Repressed targets (1):
- IFNB1 (interferon beta 1): ExTRI2; PMID 32743071

Targets with no sign in the literature, given a positive sign by the database's default rules (3):
- CDKN1A (cyclin dependent kinase inhibitor 1A): ExTRI2; PMID 20351180
- ADA (adenosine deaminase): ExTRI2; PMID 16754522
- HSP90B2P (heat shock protein 90 beta family member 2, pseudogene): ExTRI2; PMID 34454103

Regulator: TADA2A (transcriptional adaptor 2A)
